Purine regulon
Shewanella woodyi ATCC 51908, RegPrecise 3

Biological process: Purine metabolism
Effector: Adenine; Guanine
Regulator family: RF00167
Regulog: Purine - Shewanellaceae
Regulator type: RNA regulatory element
Size: 1 genes in 1 operons
Method: comparative genomics reconstruction; positions are relative to the first gene's start codon

Regulated operons:
- add. Element: CCTCCACAAAACTTA... at -241 (score 71.7). Genes: add (Swoo_1121): Adenosine deaminase (EC 3.5.4.4).
